MNXR171104: reaction in the MetaNetX namespace

Reaction: H(+) (MNXM1) + decanal (MNXM7260) + NADPH (MNXM738702) = NADP(+) (MNXM5) + decan-1-ol (MNXM8520)
Mass and charge balanced.
Compounds:
- H(+) (MNXM1; mnx:PROTON), H, charge 1, SMILES [H+]
- decanal (MNXM7260; chebi:31457), C10H20O, charge 0, SMILES CCCCCCCCCC=O
- NADPH (MNXM738702; chebi:57783), C21H26N7O17P3, charge -4, SMILES NC(=O)C1=CN([C@@H]2O[C@H](COP(=O)([O-])OP(=O)([O-])OC[C@H]3O[C@@H](N4C=NC5=C4N=CN=C5N)[C@H](OP(=O)([O-])[O-])[C@@H]3O)[C@@H](O)[C@H]2O)C=CC1
- NADP(+) (MNXM5; chebi:58349), C21H25N7O17P3, charge -3, SMILES NC(=O)C1=CC=C[N+]([C@@H]2O[C@H](COP(=O)([O-])OP(=O)([O-])OC[C@H]3O[C@@H](N4C=NC5=C4N=CN=C5N)[C@H](OP(=O)([O-])[O-])[C@@H]3O)[C@@H](O)[C@H]2O)=C1
- decan-1-ol (MNXM8520; chebi:28903), C10H22O, charge 0, SMILES CCCCCCCCCCO
EC numbers: 1.1.1

The same reaction in each source database:
- Rhea 58376: decan-1-ol + NADP(+) = decanal + NADPH + H(+)
- SABIO-RK 14996: H+ + NADPH + Decanal = NADP+ + 1-Decanol
